Pathway figure: LHR signaling to cofilin
Paper: Luteinizing Hormone Receptor-Stimulated Progesterone Production by Preovulatory Granulosa Cells Requires Protein Kinase A-Dependent Activation/Dephosphorylation of the Actin Dynamizing Protein Cofilin. Amelia B. Karlsson, et al. Mol Endocrinol. 2010 Sep;24(9):1765-1781. PMC2940477, F8

Caption: Model of LHR signaling to cofilin. The signaling pathway initiated by hCG binding to the LHR leading to cofilin dephosphorylation and resulting rearrangement of the actin cytoskeleton is depicted. Bold lines refer to consequences of LHR signals that promote the dephosphorylation of cofilin. AC, Adenylyl cyclase.
